GPX4
Type: protein
Organism: Homo sapiens
Identifier: P36969
Protein name: Phospholipid hydroperoxide glutathione peroxidase GPX4

Curated causal relations that act on it:
1. NFE2L2 (Nuclear factor erythroid 2-related factor 2) increases the expression of GPX4 by transcriptional regulation.
  Evidence (PMID 39534872; Homo sapiens): NFE2L2 is stabilized and translocates to the nucleus, where it dimerizes with sMAF proteins. This complex binds to AREs to mediate the transcription of genes involved in iron metabolism, GSH metabolism, and ROS detoxification.GPX4 stands out within the GPX family due to its unique ability to reduce lipid hydroperoxides directly within cell membranes, thereby safeguarding cells from lipid peroxidation and ferroptosis.